Type-1 angiotensin II receptor-associated protein (gene AGTRAP, UniProt Q6RW13, HMDBP10883, locus 1p36.22); also called AT1 receptor-associated protein

Organism: Homo sapiens
Location: Golgi apparatus membrane; Endoplasmic reticulum membrane; Multi-pass membrane protein; Multi-pass membrane protein; Multi-pass membrane protein; Cytoplasmic vesicle membrane
General function: Involved in protein binding
Specific function: Appears to be a negative regulator of type-1 angiotensin II receptor-mediated signaling by regulating receptor internalisation as well as mechanism of receptor desensitization such as phosphorylation. Induces also a decrease in cell proliferation and angiotensin II-stimulated transcriptional activity
Domains: AGTRAP (PF06396)

Associated metabolites
Angiotensin II

References
PMID 15489334, PMID 16710414, PMID 11733189, PMID 12960423